Sp4 (MGI:MGI:107595)
GO-CAM causal activity model. Organism: Mus musculus.

Annotated activities:
- Sp4 has DNA binding [PMID 15820306]
- Sp4 acts causally upstream of or within regulation of heart contraction [PMID 11007485]